Hsd3b7, hydroxy-delta-5-steroid dehydrogenase, 3 beta- and steroid delta-isomerase 7 (Rattus norvegicus)
============================================================

Lipid-related gene in the LIPID MAPS Proteome Database (LMP012970). Gene ID 246211. UniProt O35048.

Synonyms: Cca2;
Map Location: 1q36
EC Number: 1.1.1.-
Summary: protein that is expressed in under growth-arrest conditions [RGD, Feb 2006]
Catalytic Activity: 3-beta-hydroxy-Delta(5)-steroid + NAD(+) = 3- oxo-Delta(5)-steroid + NADH.
Catalytic Activity: Cholest-5-ene-3-beta,7-alpha-diol + NAD(+) = 7-alpha-hydroxycholest-4-en-3-one + NADH.
Function: The 3-beta-HSD enzymatic system plays a crucial role in the biosynthesis of all classes of hormonal steroids. HSD VII is active against four 7-alpha-hydroxylated sterols. Does not metabolize several different C(19/21) steroids as substrates. Involved in bile acid synthesis (By similarity)
Pathway: Lipid metabolism; steroid biosynthesis.
Similarity: Belongs to the 3-beta-HSD family
Subcellular Location: Endoplasmic reticulum membrane {ECO:0000250}; Multi-pass membrane protein .
Tissue Specificity: High levels in liver and lung, moderate levels in spleen, brain, heart, kidney, jejunum and testis. Up-regulated in 3Y1 cells upon growth arrest
KEGG pathways: Metabolic pathways; Primary bile acid biosynthesis
GO function: 3-beta-hydroxy-delta5-steroid dehydrogenase activity (IEA); cholest-5-ene-3-beta,7-alpha-diol 3-beta-dehydrogenase activity (IDA)
GO process: bile acid metabolic process (TAS); regulation of cell growth (IDA); steroid biosynthetic process (IEA)
GO component: endoplasmic reticulum (IEA); integral component of membrane (IEA); intracellular membrane-bounded organelle (IDA)
Domains: 3-beta hydroxysteroid dehydrogenase/isomerase; NAD(P)-binding domain